Organism: Homo sapiens
Source: OmniPath curated transcription factor targets

Targets, with the resources that list them (2):
- EPHB2 (EPH receptor B2): KEGG
- MAPK1 (mitogen-activated protein kinase 1): KEGG

Transcription factor: CDK4 (cyclin dependent kinase 4)
